iECO111_1330: Tryptophan metabolism
Organism: Escherichia coli O111:H- str. 11128
1 reaction and 1 gene.

- 2-Oxoglutarate + L-Tryptophan <-> L-Glutamate + Indolepyruvate C11H8NO3 in the cytosol. Tryptophan transaminase (EC 2.6.1.27), encoded by tyrB [ECO111_4928].